MNXR175914: galactose-6-sulfurylase

Reaction: 2 H(+) (MNXM1) + 2 sulfate (MNXM58) + iota-Carrageenan (MNXM738403) = nu-Carrageenan (MNXM732224)
Mass and charge balanced.
Compounds:
- H(+) (MNXM1; mnx:PROTON), H, charge 1, SMILES [H+]
- sulfate (MNXM58; chebi:16189), O4S, charge -2, SMILES O=S(=O)([O-])[O-]
- iota-Carrageenan (MNXM738403; seedM:cpd28500), C24H32O31S4*2, charge -4, SMILES [*]O[C@H]1O[C@@H]2CO[C@@H]([C@H]2O[C@@H]2O[C@H](CO)[C@H](OS(=O)(=O)[O-])[C@H](O[C@H]3O[C@@H]4CO[C@@H]([C@H]4O[C@@H]4O[C@H](CO)[C@H](OS(=O)(=O)[O-])[C@H](O[*])[C@H]4O)[C@H]3OS(=O)(=O)[O-])[C@H]2O)[C@H]1OS(=O)(=O)[O-]
- nu-Carrageenan (MNXM732224; seedM:cpd28525), C24H34O39S6*2, charge -6, SMILES [*]O[C@H]1O[C@H](COS(=O)(=O)[O-])[C@H](O[C@@H]2O[C@H](CO)[C@H](OS(=O)(=O)[O-])[C@H](O[C@H]3O[C@H](COS(=O)(=O)[O-])[C@H](O[C@@H]4O[C@H](CO)[C@H](OS(=O)(=O)[O-])[C@H](O[*])[C@H]4O)[C@H](O)[C@H]3OS(=O)(=O)[O-])[C@H]2O)[C@H](O)[C@H]1OS(=O)(=O)[O-]
EC numbers: 2.5.1.-

The same reaction in each source database:
- ModelSEED rxn21398 (galactose-6-sulfurylase; RXN-11096.c): nu-Carrageenan = 2 Sulfate + 2 H+ + iota-Carrageenan
